Reaction: 2 S-adenosyl-L-homocysteine (MNXM1102167) + precorrin-2 (MNXM1372006) + H(+) (MNXM1) = 2 (S)-S-adenosyl-L-methionine (MNXM1363766) + uroporphyrinogen III (MNXM414)
Mass and charge balanced.
Compounds:
- S-adenosyl-L-homocysteine (MNXM1102167; chebi:57856), C14H20N6O5S, charge 0, SMILES NC1=NC=NC2=C1N=CN2[C@@H]1O[C@H](CSCC[C@H]([NH3+])C(=O)[O-])[C@@H](O)[C@H]1O
- precorrin-2 (MNXM1372006; chebi:58827), C42H41N4O16, charge -7, SMILES C[C@@]1(CC(=O)[O-])/C2=C/C3=C(CC(=O)[O-])C(CCC(=O)[O-])=C(CC4=C(CCC(=O)[O-])C(CC(=O)[O-])=C(/C=C5\[NH2+]/C(=C\C(=N2)[C@H]1CCC(=O)[O-])[C@@](C)(CC(=O)[O-])[C@@H]5CCC(=O)[O-])N4)N3
- H(+) (MNXM1; mnx:PROTON), H, charge 1, SMILES [H+]
- (S)-S-adenosyl-L-methionine (MNXM1363766; chebi:142094), C15H23N6O5S, charge 1, SMILES C[S@@+](CC[C@H]([NH3+])C(=O)[O-])C[C@H]1O[C@@H](N2C=NC3=C2N=CN=C3N)[C@H](O)[C@@H]1O
- uroporphyrinogen III (MNXM414; chebi:57308), C40H36N4O16, charge -8, SMILES O=C([O-])CCC1=C2CC3=C(CCC(=O)[O-])C(CC(=O)[O-])=C(CC4=C(CC(=O)[O-])C(CCC(=O)[O-])=C(CC5=C(CC(=O)[O-])C(CCC(=O)[O-])=C(CC(=C1CC(=O)[O-])N2)N5)N4)N3

The same reaction in each source database:
- SABIO-RK: 2 S-Adenosyl-L-methionine + Uroporphyrinogen III = 2 S-Adenosyl-L-homocysteine + Precorrin 2

Names: uroporphyrinogen-III C-methyltransferase
EC numbers: 2.1.1.107 (uroporphyrinogen-III C-methyltransferase)
Source identifiers: SABIO-RK 3023
MetaNetX MNXR197788
